Ortholog: ferritin
KEGG ortholog K02217
Symbol: ftnA, ftn
EC: 1.16.3.2

[Functional classification]
- KEGG Orthology (KO) > Not Included in Pathway or Brite > Unclassified: metabolism > Enzymes with EC numbers
- Enzymes > 1. Oxidoreductases > 1.16  Oxidizing metal ions > 1.16.3  With oxygen as acceptor > 1.16.3.2  bacterial non-heme ferritin

[Genes in model organisms]
- Escherichia coli K-12 MG1655: ftnA

[Cross-references]
- COG: COG1528

[References]
- Stillman TJ et al. The high-resolution X-ray crystallographic structure of the ferritin (EcFtnA) of Escherichia coli; comparison with human H ferritin (HuHF) and the structures of the Fe(3+) and Zn(2+) derivatives. J Mol Biol 307:587-603 (2001) doi:10.1006/jmbi.2001.4475
